Curated chemical-gene interactions, Comparative Toxicogenomics Database
Organism: Oryzias latipes

The compound results in increased expression of mRNA:
- ESR1 (PMID 34725835)

Interactions in context:
- the compound inhibits the reaction [11-ketotestosterone results in increased expression of AR mRNA] (PMID 34725835)

Effects on cell and tissue processes:
- the compound results in decreased oviposition, in Ovum (PMID 34725835)

Compound: p-tert-amylphenol (MeSH C019566)
